Reaction: acetyl-CoA + salutaridinol = CoA + 7-O-acetylsalutaridinol
Mass and charge balanced.
Compounds:
- acetyl-CoA (MNXM1104266; chebi:57288), C23H34N7O17P3S, charge -4, SMILES CC(=O)SCCNC(=O)CCNC(=O)[C@H](O)C(C)(C)COP(=O)([O-])OP(=O)([O-])OC[C@H]1O[C@@H](N2C=NC3=C2N=CN=C3N)[C@H](O)[C@@H]1OP(=O)([O-])[O-]
- salutaridinol (MNXM732799; metacycM:SALUTARIDINOL), C19H24NO4, charge 1, SMILES COC1=CC=C2C[C@@H]3C4=C[C@H](O)C(OC)=C[C@]4(CC[NH+]3C)C2=C1O
- CoA (MNXM727276; chebi:57287), C21H32N7O16P3S, charge -4, SMILES CC(C)(COP(=O)([O-])OP(=O)([O-])OC[C@H]1O[C@@H](N2C=NC3=C2N=CN=C3N)[C@H](O)[C@@H]1OP(=O)([O-])[O-])[C@@H](O)C(=O)NCCC(=O)NCCS
- 7-O-acetylsalutaridinol (MNXM733592; metacycM:7-O-ACETYLSALUTARIDINOL), C21H26NO5, charge 1, SMILES COC1=CC=C2C[C@@H]3C4=C[C@H](OC(C)=O)C(OC)=C[C@]4(CC[NH+]3C)C2=C1O

The same reaction in each source database:
- KEGG: Acetyl-CoA + Salutaridinol <=> CoA + 7-O-Acetylsalutaridinol
- MetaCyc: salutaridinol + acetyl-CoA => 7-O-acetylsalutaridinol + coenzyme A
- Rhea: (7S)-salutaridinol + acetyl-CoA = (7S)-O-acetylsalutaridinol + CoA
- ModelSEED: Acetyl-CoA + Salutaridinol = CoA + Salutaridinol acetate

Names: acetyl-CoA:salutaridinol 7-O-acetyltransferase; Acetyl-CoA:salutaridinol 7-O-acetyltransferase; R04723; salutaridinol 7-O-acetyltransferase
EC numbers: 2.3.1.150 (salutaridinol 7-O-acetyltransferase)
Source identifiers: KEGG R04723, MetaCyc 2.3.1.150-RXN, Rhea 22856, ModelSEED rxn03231
MetaNetX MNXR148940
